CDRT4 (Homo sapiens): relations recorded in Comparative Toxicogenomics Database

CDRT4 is affected by 2,3,7,8-tetrachlorodibenzodioxine [PMID 29704546]; CH-223191 [PMID 29704546]; FREE Fe [PMID 20368581]; Iron [PMID 20368581]; bisphenol A [PMID 36232920]; calcitriol [PMID 21592394]; cyclosporin A [PMID 20106945, 21632981, 25562108]; hydrogen peroxide [PMID 20044591]; methylmercury chloride [PMID 28001369]; paracetamol [PMID 29067470]; quercetin [PMID 21632981]; temozolomide [PMID 31758290]; testosterone [PMID 21592394]; tunicamycin [PMID 29453283]; valproic acid [PMID 23179753, 29154799].